class a rhodopsin peptide formylpeptide
Organism: Homo sapiens
Source: GPCRdb, functional category of intercellular communication
Parent category: receptor

Members (3):
- FPR1, FPR2, FPR3